MNXR118766: reaction in the MetaNetX namespace

Reaction: diphosphate (MNXM11) + a [CysO sulfur-carrier protein]-Gly-Gly-adenylate (MNXM147968) = a [CysO sulfur-carrier protein]-Gly-Gly (MNXM147972) + ATP (MNXM3)
Not balanced or not checked.

The same reaction in each source database:
- MetaCyc RXN-14564: a [CysO sulfur-carrier protein]-Gly-Gly + ATP + H+ => a [CysO sulfur-carrier protein]-Gly-Gly-adenylate + diphosphate
